Pathway figure: Schematic model of Dex-SPIONs protect HUVECs from H2O2 damage via inducing autophagy response
Paper: Iron oxide nanoparticles promote vascular endothelial cells survival from oxidative stress by enhancement of autophagy. Jimei Duan, et al. Regen Biomater. 2019 Aug;6(4):221-229. PMC6683953, SF1
Candidate Homo sapiens genes, from OCR of the figure and alias matching: MAPK8, MAPK9, MAPK10, AKT1S1, BAD, PIK3CA, PIK3CB, PIK3CD, PIK3CG, PIK3R3, PIK3R4, PIK3R5, PIK3R6, PIK3R1, PIK3R2, NOS3, ENO4, MTOR, RPTOR, SKAP2, HSD17B7, ULK1

Caption: A schematic model of Dex-SPIONs protect HUVECs from H2O2 damage via inducing autophagy response. After intravenous injection, Dex-SPIONs can be internalized by HUVECs, resulting in the induction of autophagy flux by inhibiting the phosphorylation of PRAS40, an upstream autophagy blocker of autophagy through activating mTORC1. Then, NO generation is increased through upregulation of autophagy, probably due to the increased expression of eNOS. Eventually, the upregulated NO inhibits the phosphorylation of JNK and its downstream apoptotic pathway, leading to restoration of cell viability from oxidative damage
